Organism: Mus musculus
Source: CellChatDB v2

Ligand -> receptor pairs (+ joins subunits):
Prok1 -> Prokr2 (secreted signaling; PMID 24496457)
Prok1 -> Prokr1 (secreted signaling; PMID 24496457)
Prok2 -> Prokr1 (secreted signaling; PMID 24496457)
Prok2 -> Prokr2 (secreted signaling; PMID 24496457)

Ligand-side genes: Prok1 (Prokineticin-1); Prok2 (Prokineticin-2)
Receptor genes: Prokr1 (Prokineticin receptor 1); Prokr2 (Prokineticin receptor 2)

Signalling family: PROK signalling